Organism: Methanocella arvoryzae (strain DSM 22066 / NBRC 105507 / MRE50)

Sub-pathway: FMN from riboflavin (CTP route)
Step 1 of 1: Riboflavin kinase, gene ribK (UNCMA_21500), UniProt Q0W6F7, EC 2.7.1.161
  riboflavin + CTP = CDP + FMN + H(+) [RHEA:25021]
  Cofactors: Mg(2+)
  Function: Catalyzes the CTP-dependent phosphorylation of riboflavin (vitamin B2) to form flavin mononucleotide (FMN).

Pathway: FMN biosynthesis (cofactor biosynthesis) in Methanocella arvoryzae (strain DSM 22066 / NBRC 105507 / MRE50).
